Organism: Desulforudis audaxviator (strain MP104C)

Sub-pathway: S-adenosyl-L-methionine from L-methionine
Step 1 of 1: S-adenosylmethionine synthase, gene metK (Daud_2084), UniProt B1I6C4, EC 2.5.1.6
  L-methionine + ATP + H2O = S-adenosyl-L-methionine + phosphate + diphosphate [RHEA:21080]
  Cofactors: Mg(2+), K(+)
  Location: Cytoplasm
  Function: Catalyzes the formation of S-adenosylmethionine (AdoMet) from methionine and ATP. The overall synthetic reaction is composed of two sequential steps, AdoMet formation and the subsequent tripolyphosphate hydrolysis which occurs prior to release of AdoMet from the enzyme.
  Evidence for the pathway: by sequence model

Pathway: S-adenosyl-L-methionine biosynthesis (amino-acid biosynthesis) in Desulforudis audaxviator (strain MP104C).
